Organism: Homo sapiens
Category: Metabolic

Summary
Metabolites of Rifamycin are predicted with biotransformer.

Proteins
Cytochrome P450 3A4 (CYP3A4, P08684)

Compounds and other labels in the diagram
Liver

References
PMID 35536252

Pathway: Rifamycin Predicted Metabolism Pathway new (PW176129)